# C1x-C2x:*-*:C1x+C2x-C1x+C2x; C1y-C2x:O1a-*:C1x+C2y-C1x+C2y
KEGG reaction class RC03168 (atom-type changes at the reaction centre, the different atoms and the matched atoms)

Substrate-product pairs
Cyclohexa-1,5-diene-1-carbonyl-CoA / 6-Hydroxycyclohex-1-ene-1-carbonyl-CoA

Reactions
Cyclohexa-1,5-diene-1-carbonyl-CoA + H2O <=> 6-Hydroxycyclohex-1-ene-1-carbonyl-CoA (R05597)
